Reaction: L-asparagine (MNXM1107821) [side 1] + Na(+) (MNXM27) [side 1] + L-phenylalanine (MNXM741664) [side 2] = L-asparagine (MNXM1107821) [side 2] + Na(+) (MNXM27) [side 2] + L-phenylalanine (MNXM741664) [side 1]
Mass and charge balanced. Transport between compartments.
Compounds:
- L-asparagine (MNXM1107821; chebi:58048), C4H8N2O3, charge 0, SMILES NC(=O)C[C@H]([NH3+])C(=O)[O-]
- Na(+) (MNXM27; chebi:29101), Na, charge 1, SMILES [Na+]
- L-phenylalanine (MNXM741664; chebi:58095), C9H11NO2, charge 0, SMILES [NH3+][C@@H](CC1=CC=CC=C1)C(=O)[O-]

The same reaction in each source database:
- BiGG: L-Asparagine [cytosol] + Sodium [cytosol] + L-Phenylalanine [extracellular] = L-Phenylalanine [cytosol] + L-Asparagine [extracellular] + Sodium [extracellular]
- VMH: Sodium [extracellular] + L-asparagine [extracellular] + L-phenylalanine [cytosol] => Sodium [cytosol] + L-asparagine [cytosol] + L-phenylalanine [extracellular]

Names: Y+LAT2 Utilized transport

Source identifiers: BiGG r1843, VMH r1843
MetaNetX MNXR105762
